Phenylalanine, tyrosine and tryptophan biosynthesis in Papiliotrema laurentii
Subsystem of papla-GEM, a genome-scale metabolic model of Papiliotrema laurentii. It holds 31 reactions and 17 genes.

1. 2-deoxy-D-arabino-heptulosonate 7-phosphate synthetase (r_0020), EC 2.5.1.54
   D-erythrose 4-phosphate + H2O + phosphoenolpyruvate → 7-phospho-2-dehydro-3-deoxy-D-arabino-heptonic acid + phosphate  (mitochondrion)
   Genes: PAPLA_02669 or PAPLA_06302

2. 3-deoxy-D-arabino-heptulosonate 7-phosphate synthetase (r_0042), EC 2.5.1.54
   D-erythrose 4-phosphate + H2O + phosphoenolpyruvate → 7-phospho-2-dehydro-3-deoxy-D-arabino-heptonic acid + phosphate  (cytoplasm)
   Genes: PAPLA_02669 or PAPLA_06302

3. 3-dehydroquinate synthase (r_0040), EC 1.1.1.25, 2.5.1.19, 2.7.1.71, 4.2.1.10, 4.2.3.4
   7-phospho-2-dehydro-3-deoxy-D-arabino-heptonic acid → 3-dehydroquinate + phosphate  (cytoplasm)
   Genes: PAPLA_03734

4. 3-dehydroquinate dehydratase (r_0039), EC 1.1.1.25, 2.5.1.19, 2.7.1.71, 4.2.1.10, 4.2.3.4
   3-dehydroquinate → 3-dehydroshikimate + H2O  (cytoplasm)
   Genes: PAPLA_03734

5. shikimate dehydrogenase (r_0996), EC 1.1.1.25, 2.5.1.19, 2.7.1.71, 4.2.1.10, 4.2.3.4
   3-dehydroshikimate + H+ + NADPH → NADP(+) + shikimate  (cytoplasm)
   Genes: PAPLA_03734

6. prephenate dehydrogenase (NADP) (r_0939), EC 1.3.1.13
   NADP(+) + prephenate → 3-(4-hydroxyphenyl)pyruvate + CO2 + NADPH  (cytoplasm)
   Genes: PAPLA_02571

7. tyrosine transaminase (r_1063), EC 2.6.1.39, 2.6.1.57
   3-(4-hydroxyphenyl)pyruvate + L-glutamate ⇌ 2-oxoglutarate + L-tyrosine  (cytoplasm)
   Genes: PAPLA_03757

8. 2-aminoadipate transaminase (r_0018), EC 2.6.1.39, 2.6.1.57, 2.6.1.7
   2-oxoadipic acid + L-glutamate ⇌ 2-oxoglutarate + L-2-aminoadipate  (cytoplasm)
   Genes: PAPLA_04670

9. aspartate transaminase (r_0216), EC 2.6.1.1
   2-oxoglutarate + L-aspartate ⇌ L-glutamate + oxaloacetate  (cytoplasm)
   Genes: PAPLA_05474 or PAPLA_05606

10. histidinol-phosphate transaminase (r_0538), EC 2.6.1.9
   3-(imidazol-4-yl)-2-oxopropyl dihydrogen phosphate + L-glutamate → 2-oxoglutarate + L-histidinol phosphate  (cytoplasm)
   Genes: PAPLA_03759

11. L-erythro-4-hydroxyglutamate:2-oxoglutarate aminotransferase (r_0681), EC 2.6.1.1
   2-oxoglutarate + erythro-4-hydroxy-L-glutamic acid → 4-hydroxy-2-oxoglutarate + L-glutamate  (cytoplasm)
   Genes: PAPLA_05474 or PAPLA_05606

12. phenylalanine transaminase (r_0851), EC 2.6.1.39, 2.6.1.57
   2-oxoglutarate + L-phenylalanine ⇌ keto-phenylpyruvate + L-glutamate  (cytoplasm)
   Genes: PAPLA_03757

13. phenylalanine transaminase (r_2117), EC 2.6.1.57, 2.6.1.7
   L-phenylalanine + pyruvate ⇌ keto-phenylpyruvate + L-alanine  (cytoplasm)
   Genes: PAPLA_03757

14. tryptophan transaminase (r_2118), EC 2.6.1.57, 2.6.1.7
   keto-phenylpyruvate + L-tryptophan → indole-3-pyruvate + L-phenylalanine  (cytoplasm)
   Genes: PAPLA_03757

15. tyrosine transaminase (r_2119), EC 2.6.1.57, 2.6.1.7
   3-(4-hydroxyphenyl)pyruvate + L-alanine ⇌ L-tyrosine + pyruvate  (cytoplasm)
   Genes: PAPLA_03757

16. tryptophan transaminase (r_1056), EC 2.6.1.39, 2.6.1.57
   2-oxoglutarate + L-tryptophan → indole-3-pyruvate + L-glutamate  (cytoplasm)
   Genes: PAPLA_03757

17. shikimate kinase (r_0997), EC 1.1.1.25, 2.5.1.19, 2.7.1.71, 4.2.1.10, 4.2.3.4
   ATP + shikimate → 3-phosphoshikimic acid + ADP + H+  (cytoplasm)
   Genes: PAPLA_03734

18. 3-phosphoshikimate 1-carboxyvinyltransferase (r_0065), EC 1.1.1.25, 2.5.1.19, 2.7.1.71, 4.2.1.10, 4.2.3.4
   3-phosphoshikimic acid + phosphoenolpyruvate → 5-O-(1-carboxyvinyl)-3-phosphoshikimic acid + phosphate  (cytoplasm)
   Genes: PAPLA_03734

19. chorismate synthase (r_0279), EC 4.2.3.5
   5-O-(1-carboxyvinyl)-3-phosphoshikimic acid → chorismate + phosphate  (cytoplasm)
   Genes: PAPLA_01890

20. anthranilate synthase (r_0203), EC 4.1.3.27
   chorismate + L-glutamine → anthranilate + H+ + L-glutamate + pyruvate  (cytoplasm)
   Genes: PAPLA_05708 and PAPLA_04177

21. anthranilate phosphoribosyltransferase (r_0202), EC 2.4.2.18
   anthranilate + PRPP → diphosphate + N-(5-phospho-beta-D-ribosyl)anthranilate  (cytoplasm)
   Genes: PAPLA_05600

22. phosphoribosylanthranilate isomerase (r_0913), EC 5.3.1.24
   N-(5-phospho-beta-D-ribosyl)anthranilate → 1-(2-carboxyphenylamino)-1-deoxy-D-ribulose 5-phosphate  (cytoplasm)
   Genes: PAPLA_04177

23. indole-3-glycerol-phosphate synthase (r_0566), EC 4.1.1.48, 4.1.3.27
   1-(2-carboxyphenylamino)-1-deoxy-D-ribulose 5-phosphate + H+ → 1-C-(indol-3-yl)glycerol 3-phosphate + CO2 + H2O  (cytoplasm)
   Genes: PAPLA_04177

24. tryptophan synthase (indoleglycerol phosphate) (r_1055), EC 4.2.1.20
   1-C-(indol-3-yl)glycerol 3-phosphate + L-serine → glyceraldehyde 3-phosphate + H2O + L-tryptophan  (cytoplasm)
   Genes: PAPLA_02081 or PAPLA_05391

25. chorismate mutase (r_0278), EC 5.4.99.5
   chorismate → prephenate  (cytoplasm)

26. prephenate dehydratase (r_0938), EC 4.2.1.51
   H+ + prephenate → CO2 + H2O + keto-phenylpyruvate  (cytoplasm)
   Genes: PAPLA_05269

27. aspartate transaminase (r_0217), EC 2.6.1.1
   L-glutamate + oxaloacetate → 2-oxoglutarate + L-aspartate  (mitochondrion)
   Genes: PAPLA_05055 or PAPLA_05474 or PAPLA_05606

28. L-erythro-4-hydroxyglutamate:2-oxoglutarate aminotransferase (r_0682), EC 2.6.1.1
   2-oxoglutarate + erythro-4-hydroxy-L-glutamic acid → 4-hydroxy-2-oxoglutarate + L-glutamate  (mitochondrion)
   Genes: PAPLA_05055 or PAPLA_05474 or PAPLA_05606

29. aspartate transaminase (r_0218), EC 2.6.1.1
   2-oxoglutarate + L-aspartate ⇌ L-glutamate + oxaloacetate  (peroxisome)
   Genes: PAPLA_05474 or PAPLA_05606

30. tyrosine transaminase (r_1065), EC 2.6.1.1
   3-(4-hydroxyphenyl)pyruvate + L-glutamate → 2-oxoglutarate + L-tyrosine  (peroxisome)
   Genes: PAPLA_05474 or PAPLA_05606

31. L-erythro-4-hydroxyglutamate:2-oxoglutarate aminotransferase (r_0683), EC 2.6.1.1
   2-oxoglutarate + erythro-4-hydroxy-L-glutamic acid → 4-hydroxy-2-oxoglutarate + L-glutamate  (peroxisome)
   Genes: PAPLA_05474 or PAPLA_05606

Genes: PAPLA_04670, PAPLA_02669, PAPLA_06302, PAPLA_03734, PAPLA_05600, PAPLA_05708, PAPLA_04177, PAPLA_05474, PAPLA_05606, PAPLA_05055, PAPLA_01890, PAPLA_03759, PAPLA_03757, PAPLA_02571, PAPLA_02081, PAPLA_05391, PAPLA_05269